# IMP3-IMP4-MPP10 complex

Organism: Homo sapiens

## Subunits
U3 small nucleolar ribonucleoprotein protein IMP3 (IMP3, UniProt Q9NV31). Component of the 60-80S U3 small nucleolar ribonucleoprotein (U3 snoRNP). Required for the early cleavages during pre-18S ribosomal RNA processing.
U3 small nucleolar ribonucleoprotein protein IMP4 (IMP4, UniProt Q96G21). Component of the 60-80S U3 small nucleolar ribonucleoprotein (U3 snoRNP). Required for the early cleavages during pre-18S ribosomal RNA processing.
U3 small nucleolar ribonucleoprotein protein MPP10 (MPHOSPH10, UniProt O00566). Component of the 60-80S U3 small nucleolar ribonucleoprotein (U3 snoRNP). Required for the early cleavages during pre-18S ribosomal RNA processing.